# HrcA regulon

Organism: Rhodopseudomonas palustris CGA009
Source: RegPrecise 3
Regulator type: Transcription factor
Regulation mode: repressor
Size: 4 genes in 2 operons
Method: comparative genomics reconstruction; positions are relative to the first gene's start codon

Regulated operons:
- groS-groL. Site: TTAGCACTCTTGCAGTACGACTGCCAA at -109 (score 6.5). Genes: groS (RPA1141): Heat shock protein 60 family co-chaperone GroES; groL (RPA1140): Heat shock protein 60 family chaperone GroEL.
- groS-groL. Site: CTGGCACTCTTCGCCCGCGACTGCCAA at -69 (score 6.2). Genes: groS (RPA2165): Heat shock protein 60 family co-chaperone GroES; groL (RPA2164): Heat shock protein 60 family chaperone GroEL.

Biological process: Heat shock response
Effector: Heat shock
Regulator family: HrcA
Regulator locus tag: RPA0330
Regulog: HrcA - Rhizobiales
